chlorate reduction

Source: MetaCyc pathway diagram

Processes:
1. A(H2) + chlorate => chlorite + A + H+ + H2O
   catalysed by: chlorate reductase (ClrA, ClrC, ClrB)
2. chlorite => chloride + O2
   catalysed by: Cld; Cld (needs or is activated by heme b [outer membrane-bounded periplasmic space]) (inhibited by azide [outer membrane-bounded periplasmic space], hydrogen cyanide [outer membrane-bounded periplasmic space])

Identifier: PWY-6529
